MNXR94781: reaction in the MetaNetX namespace

Reaction: (2S)-2-amino-3-oxobutanoate [side 1] = (2S)-2-amino-3-oxobutanoate [side 2]
Mass and charge balanced. Transport between compartments.
Compounds:
- (2S)-2-amino-3-oxobutanoate (MNXM114087; chebi:78948), C4H7NO3, charge 0, SMILES CC(=O)[C@H]([NH3+])C(=O)[O-]

The same reaction in each source database:
- BiGG 2AOBUTtm: L-2-Amino-3-oxobutanoate [mitochondrion] = L-2-Amino-3-oxobutanoate [cytosol]
